glutathionyl 4-hydroxy-2-nonenal conjugate
Rattus norvegicus, Comparative Toxicogenomics Database, MeSH C524061

Interactions in context:
- ABCC2 protein results in increased transport of glutathionyl 4-hydroxy-2-nonenal conjugate (PMID 19326901)
